comta (ZFIN:ZDB-GENE-050913-117)
Organism: Danio rerio
Type: Gene Ontology causal activity model

Annotated activities:
- comta has catechol O-methyltransferase activity [PMID 21371608]